MNXR199849: reaction in the MetaNetX namespace

Reaction: 5'-deoxyadenosine + Clorobiocin + cob(III)alamin + L-methionine = S-adenosyl-L-methionine + novclobiocin 109 + Methylcobalamin
Mass and charge balanced.
EC numbers: 2.1.1

The same reaction in each source database:
- MetaCyc RXN-23161: methylcob(III)alamin + 5'''-demethylclorobiocin + S-adenosyl-L-methionine => cob(III)alamin + clorobiocin + L-methionine + 5'-deoxyadenosine
